ATP6V1C2: pathway-derived functional interactions
Reactome functional interaction network. Organism: Homo sapiens.

ATP6V1C2 is acted on by [activation] CASTOR1, CASTOR2, FLCN, FNIP1, FNIP2, SAMTOR, SESN1, SESN2.
ATP6V1C2 is functionally linked, without direction, to [activation, inhibition] DEPDC5, ITFG2, KICS2, KPTN, MIOS, NPRL2, NPRL3, SEC13, SEH1L, SZT2, WDR24, WDR59.
ATP6V1C2 is functionally linked, without direction, to [same complex, shared input] ATP6AP1, MLST8, MTOR, RHEB, RPTOR, SLC38A9.
ATP6V1C2 is functionally linked, without direction, to [same complex] ATP6V0A1, ATP6V0A2, ATP6V0A4, ATP6V0B, ATP6V0C, ATP6V0D1, ATP6V0D2, ATP6V0E1, ATP6V0E2, ATP6V1A, ATP6V1B1, ATP6V1B2, ATP6V1D, ATP6V1E1, ATP6V1E2, ATP6V1F, ATP6V1G1, ATP6V1G2, ATP6V1G3, ATP6V1H, LAMTOR1, LAMTOR2, LAMTOR3, LAMTOR4, LAMTOR5, RRAGA, RRAGB, RRAGC, RRAGD, TCIRG1.
ATP6V1C2 is inhibited by (-) [inhibition] SH3BP4.